Ligand: Valproic acid
Organism: Homo sapiens

Receptors in cell-cell communication lists:
1. ABCB1 (ATP-dependent translocase ABCB1): listed by MetaLinksDB; metabolite inhibition; score 945; metabolite activation
2. ESR1 (Estrogen receptor): listed by MetaLinksDB; metabolite activation; score 728
3. ESR2 (Estrogen receptor beta): listed by MetaLinksDB; metabolite activation; score 700
4. SCN10A (Sodium channel protein type 10 subunit alpha): listed by MetaLinksDB; metabolite inhibition; score 800
5. SCN11A (Sodium channel protein type 11 subunit alpha): listed by MetaLinksDB; metabolite inhibition; score 800
6. SCN1A (Sodium channel protein type 1 subunit alpha): listed by MetaLinksDB; metabolite inhibition; score 860
7. SCN3A (Sodium channel protein type 3 subunit alpha): listed by MetaLinksDB; metabolite inhibition; score 800
8. SCN4A (Sodium channel protein type 4 subunit alpha): listed by MetaLinksDB; metabolite inhibition; score 800
9. SCN5A (Sodium channel protein type 5 subunit alpha): listed by MetaLinksDB; metabolite inhibition; score 800
10. SCN8A (Sodium channel protein type 8 subunit alpha): listed by MetaLinksDB; metabolite inhibition; score 814